POLA2 (polymerase (DNA directed), alpha 2 (70kD subunit))
Signalling relations curated in SPIKE. Organism: Homo sapiens.

- Member of: POLA (complex)
- Interacts with: DDX24 (IP) [PMID 16169070]; LRPAP1 (IP) [PMID 16169070]; CRELD1 (IP) [PMID 16169070]; PRIM1 (IP) [PMID 16189514]; PRIM2 (Y2H) [PMID 17145710]; ITGB3BP (Y2H) [PMID 17145710]; CPE (IP) [PMID 16169070]; AKTIP (IP) [PMID 16169070]; SNU13 (IP) [PMID 16169070]; POLA1 (Y2H) [PMID 17145710]; PRPF38A (IP) [PMID 16169070]; EIF6 (IP) [PMID 16169070]; STK40 (IP) [PMID 16169070]; FAM219A (IP) [PMID 16169070]; ULK2 (IP) [PMID 16169070]; SETDB1 (IP) [PMID 16169070]; KLF6 (IP) [PMID 16169070]; ASCC2 (IP) [PMID 16169070]; FGFR3 (IP) [PMID 16169070]; HGH1 (Y2H) [PMID 17145710]; ATP5F1C (IP) [PMID 16169070]; IGFBP3 (IP) [PMID 16169070]; DHX34 (IP) [PMID 16169070]; EZH2 (IP) [PMID 16169070]; RBM23 (IP) [PMID 16169070]
- Interacts with: XPNPEP1 (IP) [PMID 16169070]